Partial mechanisms of multisite radiotherapy combined with immune checkpoint inhibitors (ICIs) and biological response modifiers (GM-CSF or IL-2)
Optimizing the Treatment Schedule of Radiotherapy Combined With Anti-PD-1/PD-L1 Immunotherapy in Metastatic Cancers. Yuehong Kong, et al. Front Oncol. 2021;11:638873. PMC8042160, F1

The partial mechanisms of multisite radiotherapy combined with immune checkpoint inhibitors (ICIs) and biological response modifiers (GM-CSF or IL-2). Radiotherapy induces immunogenic cell death (ICD), which exposes and releases danger-associated molecular patterns (DAMPs) like calreticulin, HMGB1, ATP, ANAX1, and similar (). cGAS-STING pathway is activated by the cytolytic double-strand DNA and results in the release of IFN-I (). Radiation can also generate tumor neoantigens. Multisite radiotherapy can overcome the insufficient tumor-associated antigen (TAA) exposure caused by tumor heterogeneity (). ICDs can recruit antigen-presenting cells (APC) like dendritic cells (DC). APCs can take up antigens and further be activated, which can be augmented by GM-CSF. DCs then migrate to lymph nodes, presenting antigens to T cells and prime a cytotoxic T lymphocyte (CTL)-mediated immune activation (, ). The activated CTLs initiate clonal proliferation and then travel to the irradiated lesions or distant tumor sites, exerting killing effects. The cytokine IL-2 is essential for the proliferation, differentiation, and survival of T cells (). CTLA-4 antibody, PD-1 antibody, and PD-L1 antibody, known as ICIs, can increase CTL activation and boost the synergistic anti-tumor effects.

Candidate Homo sapiens genes, from OCR of the figure and alias matching: CSF2, TLR4, IFNAR1, APC, CTLA4, PDCD1, IL2
